UTP23 (SGD:S000005530)
GO-CAM causal activity model. Organism: Saccharomyces cerevisiae S288C.

Annotated activities:
- UTP23 acts in endonucleolytic cleavage in 5'-ETS of tricistronic rRNA transcript (SSU-rRNA, 5.8S rRNA, LSU-rRNA) [mutant phenotype: PMID 16769905]
- UTP23 acts in endonucleolytic cleavage to generate mature 5'-end of SSU-rRNA from (SSU-rRNA, 5.8S rRNA, LSU-rRNA) [mutant phenotype: PMID 16769905]
- UTP23 acts in endonucleolytic cleavage in ITS1 to separate SSU-rRNA from 5.8S rRNA and LSU-rRNA from tricistronic rRNA transcript (SSU-rRNA, 5.8S rRNA, LSU-rRNA) [mutant phenotype: PMID 16769905]
- UTP23 has small ribosomal subunit rRNA binding [direct assay: PMID 24152547]
- UTP23 has zinc ion binding [automatically integrated combinatorial: PMID 30358795]
Other statements:
- UTP23 (located in mitochondrion) [high throughput direct assay: PMID 14562095]
- UTP23 (located in nucleolus) [direct assay: PMID 16769905]
- UTP23 (part of small-subunit processome) [physical interaction: PMID 16769905]